Equation: D-threitol + NAD(+) = D-erythrulose + NADH + H(+)
Left side:
- D-threitol: CHEBI:48300; formula C4H10O4, charge 0; SMILES OC[C@@H](O)[C@H](O)CO
- NAD(+) [NAD(1−)]: CHEBI:57540; formula C21H26N7O14P2, charge -1; SMILES NC(=O)c1ccc[n+]([C@@H]2O[C@H](COP(=O)([O-])OP(=O)([O-])OC[C@H]3O[C@@H](n4cnc5c(N)ncnc54)[C@H](O)[C@@H]3O)[C@@H](O)[C@H]2O)c1
Right side:
- D-erythrulose: CHEBI:16023; formula C4H8O4, charge 0; SMILES O=C(CO)[C@H](O)CO
- NADH [NADH(2−)]: CHEBI:57945; formula C21H27N7O14P2, charge -2; SMILES NC(=O)C1=CN([C@@H]2O[C@H](COP(=O)([O-])OP(=O)([O-])OC[C@H]3O[C@@H](n4cnc5c(N)ncnc54)[C@H](O)[C@@H]3O)[C@@H](O)[C@H]2O)C=CC1
- H(+) [hydron]: CHEBI:15378; formula H, charge 1; SMILES [H+]
Reaction SMILES (left to right): OC[C@@H](O)[C@H](O)CO.NC(=O)C1=CC=C[N+]([C@@H]2O[C@H](COP(=O)([O-])OP(=O)([O-])OC[C@H]3O[C@@H](N4C=NC5=C4N=CN=C5N)[C@H](O)[C@@H]3O)[C@@H](O)[C@H]2O)=C1>>O=C(CO)[C@H](O)CO.NC(=O)C1=CN([C@@H]2O[C@H](COP(=O)([O-])OP(=O)([O-])OC[C@H]3O[C@@H](N4C=NC5=C4N=CN=C5N)[C@H](O)[C@@H]3O)[C@@H](O)[C@H]2O)C=CC1.[H+]
Status: approved, chemically balanced.
Specific form of: a secondary alcohol + NAD(+) = a ketone + NADH + H(+) (RHEA:10740)

Enzymes curated in Swiss-Prot (1 proteins, 1 organisms):
- Mycolicibacterium smegmatis (strain ATCC 700084 / mc(2)155) (Mycobacterium smegmatis): dthD (A0QYC2; experimental; PMID:26560079)

Literature: PMID:26560079

Enzyme classification: EC 1.1.1.403, D-threitol dehydrogenase (NAD(+))
Gene Ontology function: GO:0004022 alcohol dehydrogenase (NAD+) activity
Cross-references: MetaCyc ERYTHRULOSE-REDUCTASE-RXN; KEGG R11342
Rhea entry RHEA:48748.
